Organism: Homo sapiens
Specific function: Adhesion molecule that mediates interactions between myelinating cells and neurons by binding to neuronal sialic acid-containing gangliosides and to the glycoproteins RTN4R and RTN4RL2 (By similarity). Not required for initial myelination, but seems to play a role in the maintenance of normal axon myelination. Protects motoneurons against apoptosis, also after injury; protection against apoptosis is probably mediated via interaction with neuronal RTN4R and RTN4RL2. Required to prevent degeneration of myelinated axons in adults; this probably depends on binding to gangliosides on the axon cell membrane (By similarity). Negative regulator of neurite outgrowth; in dorsal root ganglion neurons the inhibition is mediated primarily via binding to neuronal RTN4R or RTN4RL2 and to a lesser degree via binding to neuronal gangliosides. In cerebellar granule cells the inhibition is mediated primarily via binding to neuronal gangliosides. In sensory neurons, inhibition of neurite extension depends only partially on RTN4R, RTN4RL2 and gangliosides. Inhibits axon longitudinal growth (By similarity). Inhibits axon outgrowth by binding to RTN4R (By similarity). Preferentially binds to alpha-2,3-linked sialic acid. Binds ganglioside Gt1b (By similarity).
Domains: C2-set_2 (PF08205)

Pathways
Cell adhesion molecules (map04514)

Gene Ontology
Biological process: cellular response to mechanical stimulus; negative regulation of axonogenesis; cell-cell adhesion via plasma-membrane adhesion molecules; negative regulation of neuron apoptotic process; negative regulation of neuron projection development; negative regulation of neuron differentiation; leukocyte migration; central nervous system myelination; cell adhesion; axon regeneration; negative regulation of axon extension; positive regulation of astrocyte differentiation; positive regulation of myelination; substantia nigra development; transmission of nerve impulse
Cellular component: mesaxon; compact myelin; cytoplasm; paranode region of axon; Schmidt-Lanterman incisure; plasma membrane; myelin sheath; integral to plasma membrane; myelin sheath adaxonal region; membrane raft
Molecular function: protein kinase binding; protein homodimerization activity; ganglioside GT1b binding; receptor binding; carbohydrate binding; sialic acid binding

References
PMID 14702039, PMID 15489334, PMID 15057824, PMID 2476987, PMID 2479762, PMID 9495552, PMID 6200494, PMID 7505568, PMID 19052207, PMID 24482476, PMID 27606346

Protein: Myelin-associated glycoprotein (gene MAG, UniProt P20916, HMDBP14367); also called Siglec-4a